RP–MDM2–p53 Pathway: Linking Ribosomal Biogenesis and Tumor Surveillance
RP–MDM2–p53 Pathway: Linking Ribosomal Biogenesis and Tumor Surveillance. Yong Liu, et al. Trends Cancer. ;2(4):191-204. PMC5531060, F2

In healthy cells, ribosome biogenesis is tightly regulated and exists in a homeostatic balance that is determined by the overall demand for protein synthesis. Ribosomopathies develop when mutations in genes involved in ribosome biogenesis lead to hypoproliferation resulting from p53-dependent or -independent cell cycle arrest and apoptosis. Clonal selection for cells harboring mutations in tumor-suppressor genes that enables bypass of normal surveillance mechanisms can result in a population with decreased capacity for high fidelity ribosome biogenesis. Continued enrichment of this functionally deficient population gives rise to additional mutations that enable cellular transformation to cancer. This model was adapted from Sulima et al. [].
